A human disease entry

Genes:
AARS2 (alanyl-tRNA synthetase 2, mitochondrial)

Pathways:
Aminoacyl-tRNA biosynthesis (hsa00970)

This disease is Leukoencephalopathy, progressive, with ovarian failure.
KEGG disease H02200
Also called: Ovarioleukodystrophy
Category: Nervous system disease

Leukoencephalopathy, progressive, with ovarian failure has a clinical presentation previously described as ovarioleukodystrophy. Some of the patients have a variant of vanishing white matter disease with mutations in subunits of EIF2B. Recently, novel phenotype related to AARS2 mutations has been reported. AARS2 encodes mitochondrial alanyl-tRNA synthetase. Patients with AARS2 mutations had childhood- to adulthood-onset signs of neurologic deterioration consisting of ataxia, spasticity, and cognitive decline. Female patients had ovarian failure.

Parent group:
Progressive leukoencephalopathy

Classification:
Human diseases in ICD-11 classification > 08 Diseases of the nervous system > Multiple sclerosis or other white matter disorders > 8A44  Leukodystrophies

Cross-references:
ICD-11: 8A44.3
MeSH: C565836
OMIM: 615889

References:
Dallabona C et al. Novel (ovario) leukodystrophy related to AARS2 mutations. Neurology 82:2063-71 (2014) doi:10.1212/WNL.0000000000000497
Mathis S et al. The ovarioleukodystrophy. Clin Neurol Neurosurg 110:1035-7 (2008) doi:10.1016/j.clineuro.2008.06.002
